Glycerophospholipid metabolism in Shewanella baltica (strain OS185)

Class: Membrane lipid metabolism

Member: Glycerol-3-phosphate dehydrogenase [NAD(P)+], gene gpsA (Shew185_0046), UniProt A6WHD0, EC 1.1.1.94
  dihydroxyacetone phosphate + NADH + H(+) => sn-glycerol 3-phosphate + NAD(+) [RHEA:11092]
  dihydroxyacetone phosphate + NADPH + H(+) => sn-glycerol 3-phosphate + NADP(+) [RHEA:11096]
  Location: Cytoplasm
  Evidence for the pathway: by sequence model
